Organism: Homo sapiens
Source: CORUM
Cell line: HeLa cells
Purification: affinity chromatography technology
Reference: PMID 15282546

Subunits (2):
- RAN (RAN, member RAS oncogene family): GTP-binding nuclear protein Ran
- XPO7 (exportin 7): Exportin-7

Complex: RAN-XPO7 complex
The RNA-XPO7 complex functions as nuclear export complex that excludes Rho GTPase-activating protein 1, 14-3-3 protein sigma and apparently numerous other proteins from the nucleus. Beside CRM1, XPO7 appears now to be the second example of an exportin with broad substrate specificity.
Synonyms: RanGTP-Exp7 complex
Functions: nucleus; cytoplasm; protein export from nucleus
